Lipoprotein biosynthesis (signal peptide cleavage) in Anaplasma marginale (strain Florida)

Class: Protein modification

Member: Lipoprotein signal peptidase, gene lspA (AMF_816), UniProt B9KGU3, EC 3.4.23.36
  Release of signal peptides from bacterial membrane prolipoproteins. Hydrolyzes -Xaa-Yaa-Zaa-|-(S,diacylglyceryl)Cys-, in which Xaa is hydrophobic (preferably Leu), and Yaa (Ala or Ser) and Zaa (Gly or Ala) have small, neutral side chains.
  Location: Cell inner membrane; Multi-pass membrane protein
  Function: This protein specifically catalyzes the removal of signal peptides from prolipoproteins.
  Evidence for the pathway: by sequence model
